Shikonin suppresses colon cancer cell growth and exerts synergistic effects by regulating ADAM17 and the IL-6/STAT3 signaling pathway
Shikonin suppresses colon cancer cell growth and exerts synergistic effects by regulating ADAM17 and the IL-6/STAT3 signaling pathway. Wei Shi, et al. Int J Oncol. 2021 Dec;59(6):99. PMC8577797, F6

Potential mechanisms through which shikonin regulates ADAM17 and IL-6/STAT3 signaling. IL-6 binds to membrane IL-6R to activate classical signaling and binds to sIL-6R to transduce trans-signaling, both of which result in STAT3 phosphorylation and contribute to cancer development. ADAM17 mRNA is translated to the precursor form of ADAM17, which is modified to mature ADAM17 mediated by RHBDF2. RHBDF2 also stabilizes mature ADAM17, enabling substrate cleavage. PACS-2 plays an important role in ADAM17 recycling, and PACS-2 deficiency leads to the degradation of mature ADAM17 by endosomes. ADAM17 cleaves mIL-6R to enable IL-6 trans-signaling by releasing more sIL-6R and cleaves EGF, allowing EGFR signaling, to promote cancer. Shikonin decreases p-STAT3 and suppresses the expression of ADAM17 by inducing ROS-mediated p-eIF2α. Translational inhibition by increased p-eIF2α results in ADAM17 defects in HCT116 and SW480 colon cancer cells. Concurrent inhibition of ADAM17 and IL-6/STAT3 signaling may synergistically contribute to the suppression of colon cancer cells in response to shikonin. STAT3, signal transducer and activator of transcription 3; IL, interleukin; A disintegrin and metalloproteinase 17; preA17, precursor form of ADAM17; matA17, mature form of ADAM17; eIF2α, eukaryotic initiation factor 2α; PACS-2, phosphofurin acidic cluster sorting protein 2; RHBDF2, rhomboid family member 2.

Text mining of the figure suggests these Homo sapiens genes: STAT3, ADAM17, PACS2, RHBDF2, EIF2A, EGFR, EGF
